METAP2 (Homo sapiens): relations recorded in Comparative Toxicogenomics Database
Pathway Commons computed the links between genes from records about chemicals. Many just mean that two genes share a chemical or a treatment in the cited papers.

METAP2 changes the state of YWHAG.
METAP2 has its expression controlled by FGF2 [PMID 37664457]; TP53 [PMID 15016801].
METAP2 has its state changed by F2 [PMID 2125206, 14534293].
METAP2 is affected by 2-methylcholine [PMID 21179406]; 5-fluorouracil; Cuprizon [PMID 34122009]; Enterolactone [PMID 19167446]; FR900359 [PMID 37730182]; Gold [PMID 25523186, 36057382]; L-ethionine [PMID 12718546]; Resveratrol [PMID 23557933]; Selenium [PMID 19244175]; Vitamin E [PMID 19244175]; all-trans-retinoic acid [PMID 33167477]; aristolochic acid A [PMID 33212167]; benzatropine [PMID 34122009]; benzo[a]pyrene diol epoxide I [PMID 20382639]; bisphenol A [PMID 29275510, 30816183, 31601247, 33221593, 37567409]; bisphenol F [PMID 34186270]; chloropicrin [PMID 26352163]; cobalt atom [PMID 15516829]; cobalt dichloride [PMID 12718546]; coumarin [PMID 35688186]; coumestrol [PMID 19167446]; dicrotophos [PMID 28302478]; doxorubicin [PMID 16404146]; ethyl methanesulfonate [PMID 23649840]; formaldehyde [PMID 23649840].
METAP2 is affected by fumagillin [PMID 14534293, 15516829, 20094042]; ivermectin [PMID 32959892]; lipopolysaccharide [PMID 35953652]; manganese(II) chloride [PMID 12718546]; methylparaben [PMID 31745603]; nitroxoline [PMID 21088277]; paracetamol [PMID 17942131, 21420995, 33387578]; pinosylvin [PMID 23333577]; polycyclic arene [PMID 30753342]; progesterone [PMID 18070364]; ribonucleotide; sodium arsenite [PMID 30528433]; temozolomide [PMID 31758290]; tetrahydropalmatine [PMID 20109541]; triazoles [PMID 12718546, 15516829]; uranium atom [PMID 15672453]; valproic acid [PMID 23179753].